hsa-miR-4509
Homo sapiens, miRTarBase

Content: experimentally tested microRNA to target interactions; genes are those of the organism named

Weak evidence from HITS-CLIP, PMID 19536157 (7):
GCK, KLF13, MAPKAPK5, POU2F1, RNF8, RPS6KA1, TRIP11

Weak evidence from HITS-CLIP, PMID 23313552 (2):
CEMIP2, SARAF

Weak evidence from HITS-CLIP, PMID 23824327 (9):
CGGBP1, DGKH, FRY, NEK9, ORAI1, SCN1A, SIRPA, SLC24A4, ZC3H13

Weak evidence from HITS-CLIP, PMID 28735896 (1):
- VGLL3 (vestigial like family member 3)

Weak evidence from PAR-CLIP, PMID 20371350 (8):
ZNF460 HMGB1 NKIRAS1 ZNF333 ZNF256 TNRC6C ZNF286A LRRC59

Weak evidence from PAR-CLIP, PMID 21572407 (8):
CD164, ZBTB18, ZNF107, HPRT1, DAPK2, GABPA, CDCA4, NUBP1

Weak evidence from PAR-CLIP, PMID 22012620 (4):
CLIP1, PDCL, TBL1XR1, ZNF75D

Weak evidence from PAR-CLIP, PMID 22100165 (3):
CLIC4 SREK1IP1 TLX3

Weak evidence from PAR-CLIP, PMID 23446348 (6):
- BTG3 (BTG anti-proliferation factor 3)
- AGO2 (argonaute RISC catalytic component 2)
- CNIH1 (cornichon family member 1)
- MARCHF6 (membrane associated ring-CH-type finger 6)
- SUGT1 (SGT1 assembly cochaperone of MIS12 kinetochore complex)
- KIF23 (kinesin family member 23)

Weak evidence from PAR-CLIP, PMID 23592263 (4):
EPHA2 ZNF394 TPM4 PFAS

Weak evidence from PAR-CLIP, PMID 24398324 (1):
- COXFA4P1 (COXFA4 pseudogene 1)

Weak evidence from PAR-CLIP, PMID 26701625 (2):
HDGF RNF187

Weak evidence from PAR-CLIP, PMID 27292025 (2):
PMAIP1, SLC12A7
